Curated chemical-gene interactions, Comparative Toxicogenomics Database
Organism: Ovis aries

Interactions in context:
- [the compound co-treated with pyrithione] inhibits the reaction [lipopolysaccharide, Escherichia coli O111 B4 results in increased activity of CASP3 protein] (PMID 21239534)
- [the compound co-treated with pyrithione] inhibits the reaction [lipopolysaccharide, Escherichia coli O111 B4 results in increased activity of CASP7 protein] (PMID 21239534)
- MT1 protein results in decreased susceptibility to the compound (PMID 16723513)
- [the compound co-treated with pyrithione] inhibits the reaction [lipopolysaccharide, Escherichia coli O111 B4 results in increased expression of SLC39A14 mRNA] (PMID 21239534)
- the compound inhibits the reaction [N,N,N',N'-tetrakis(2-pyridylmethyl)ethylenediamine results in increased expression of SLC39A14 mRNA] (PMID 21239534)

Compound: zinc chloride (MeSH C016837)
